Organism: Homo sapiens

Regulation collected from pathway and interaction resources:
- EGFR (Epidermal growth factor receptor) activates [this gene product] [CancerCellMap, HINT, HPRD, IntAct, Lit-BM-17, NetPath, PhosphoPoint, SPIKE, Wang; PMID 7532293, 24658140, 25402006, 12127568, 31980649, 11408594, 8404850]
- SRC (Proto-oncogene tyrosine-protein kinase Src) activates [this gene product] [Cui2007, HPRD, PhosphoPoint, PhosphoSite, SPIKE, Wang; PMID 10395945, 23626693, 32641864, 16189514]
- USP6NL (USP6 N-terminal-like protein) activates [this gene product] [Cui2007, DOMINO, HPRD, LMPID, NetPath, SPIKE, Wang; PMID 8700527, 11099046, 10508163]
- PTK6 (Protein-tyrosine kinase 6) activates [this gene product] [REACH, SIGNOR, iPTMnet; PMID 27738316, 28214294]
- MAPK3 (Mitogen-activated protein kinase 3) inhibits [this gene product] [SIGNOR, iPTMnet; PMID 19564905]
- Signalling regulators without a cited paper, each activates [this gene product]: ABL1, EGF, PIK3CA, PIK3CB, PIK3CD, PIK3R1, PIK3R2, PIK3R3 [Wang]; CD44, CSNK1D, CSNK2A2, FZD2, GAB2, SKP1, SMAD4 [Cui2007, Wang]
- AR (Androgen receptor) regulates transcription of [this gene product] [HTRIdb; PMID 20610535]
- hsa-miR-345 targets the mRNA of [this gene product] [miRTarBase; PMID 32147678]
- Phosphorylation at Tyr485 by SRC [PhosphoSite]
- Phosphorylation at Tyr498 by PTK6 [REACH, SIGNOR; PMID 27738316, 28214294]
- Phosphorylation at Tyr525 by PTK6 [REACH, SIGNOR; PMID 28214294]; SRC [PhosphoSite]
- Phosphorylation at Tyr535 by PTK6 [SIGNOR; PMID 28214294]
- Phosphorylation at Tyr602 by SRC [PhosphoSite]
- Phosphorylation at Ser625 by MAPK3 [SIGNOR; PMID 19564905]
- Phosphorylation at Tyr774 by SRC [PhosphoSite]
- Binding partners, no direction known: ABI1 [BioGRID, Cui2007, DOMINO, HPRD, LMPID, NetPath, SPIKE, Wang; PMID 11099046, 9010225, 1049958, 10499589, 12127568, 15289329, 10508163]; AIMP2 [HPRD, SPIKE; PMID 16189514]; ALDH7A1 [BioGRID, Lit-BM-17; PMID 34391775, 21988832]; AR [Cui2007, Wang]; AXIN2 [Cui2007, Wang]; BAIAP2 [DIP, HINT, HPRD, IntAct, Lit-BM-17, SPIKE; PMID 19564905, 24584464, 15289329, 33961781, 16189514, 24076653, 25416956, 25814554, 26186194, 16713569]; BAIAP2L1 [DIP, HINT, IntAct; PMID 21098279, 22921828]; BCL9 [Cui2007, Wang]; BLOC1S6 [HPRD, SPIKE; PMID 16189514]; CAMK2A [Cui2007, Wang]; CASK [HPRD, SPIKE; PMID 16688213]; CCDC85B [HPRD, SPIKE; PMID 16189514]; CTNNBIP1 [Cui2007, Wang]; DNALI1 [HPRD, SPIKE; PMID 16169070]; DVL1 [HPRD, SPIKE; PMID 10581192, 16225669]; DVL3 [Cui2007, Wang]; [this gene product] [HINT, HPRD, Lit-BM-17, NetPath; PMID 10499589, 35976880, 8700515, 9010225, 9303002, 16189514, 11099046]; ERBIN [Cui2007, Wang]; FHL2 [Cui2007, Wang]; GTF3A [Cui2007, Wang]; HOOK2 [HPRD, SPIKE; PMID 16189514]; ITGB1 [DOMINO, HPRD, LMPID, SPIKE; PMID 12606711]; ITGB3 [DOMINO, HPRD, SPIKE; PMID 12606711]; ITGB5 [DOMINO, HPRD, SPIKE; PMID 12606711]; LEF1 [Cui2007, Wang]; MRPL20 [HPRD, SPIKE; PMID 16169070]; MYO15A [HPRD, SPIKE; PMID 16169070]; NR5A1 [Cui2007, Wang]; PCM1 [HPRD, SPIKE; PMID 16189514]; PIN1 [Cui2007, Wang]
- Binding partners, no direction known: RCHY1 [Cui2007, Wang]; RUVBL1 [Cui2007, Wang]; SALL1 [Cui2007, Wang]; SHC1 [Cui2007, HPRD, NetPath, SPIKE, Wang; PMID 7791787, 16189514]; SMAD2 [Cui2007, Wang]; SMAD3 [Cui2007, Wang]; SOS1 [Cui2007, HPRD, Wang; PMID 10499589]; SOX1 [Cui2007, Wang]; TCF3 [Cui2007, Wang]; TCF7L2 [Cui2007, Wang]; TEX28P2 [HPRD, SPIKE; PMID 16189514]; TGFBR2 [Cui2007, Wang]

Intercellular roles and location: intracellular
NetPath pathways: Epidermal growth factor receptor (EGFR)

Target: EPS8
Identifier: Q12929
Protein name: Epidermal growth factor receptor kinase substrate 8